Candidate Homo sapiens genes, from OCR of the figure and alias matching: NPS, BAX, BCL2, MAPK8, MAPK9, MAPK10, HSPA5, DDIT3

Caption: Schematic illustration for activating ER-stress pathway in the testis of male mice treated with ZnO NPs. Simultaneous mitochondrial apoptosis leads to Bax/Bcl2 signaling, caspase 9 and caspase 3 activation. “↑” activation, “⊥” inactivation, and “P” phosphorylation. Reproduced from [] under the terms of Creative Commons Attribution license.
Paper: Interactions of Zinc Oxide Nanostructures with Mammalian Cells: Cytotoxicity and Photocatalytic Toxicity. Chengzhu Liao, et al. Int J Mol Sci. 2020 Sep;21(17):6305. PMC7504403, F42
Pathway figure: Schematic illustration for activating ER-stress pathway in the testis of male mice treated with ZnO NPs
